Type: microRNA
Organism: Homo sapiens

Curated causal relations that act on it:
MYOG (Myogenin) up-regulates the quantity of [this microRNA] by transcriptional regulation (indirect).
  Evidence (PMID 18619954; Mus musculus): We found that directed expression of MRFs in the neural tube of chicken embryos induced ectopic expression of miR-1 and miR-206. Conversely, the lack of Myf5 but not of MyoD resulted in a loss of miR-1 and miR-206 expression.

Regulated entity: mir-133a2
Identifier: URS00005675D3_9606